References for The Long (4C-C) Scorpion Toxin (L-ST) Superfamily (TC 8.B.1)
============================================================

Cestèle, S., T. Scheuer, M. Mantegazza, H. Rochat, and W.A. Catterall. (2001). Neutralization of gating charges in domain II of the sodium channel alpha subunit enhances voltage-sensor trapping by a β-scorpion toxin. J Gen Physiol 118: 291-302.
Cestèle, S., Y. Qu, J.C. Rogers, H. Rochat, T. Scheuer, and W.A. Catterall. (1998). Voltage sensor-trapping: enhanced activation of sodium channels by β-scorpion toxin bound to the S3-S4 loop in domain II. Neuron. 21: 919-931.
Cestèle, S., Yarov-Yarovoy, V., Qu, Y., Sampieri, F., Scheuer, T., and Catterall, W.A. (2006). Structure and function of the voltage sensor of sodium channels probed by a β-scorpion toxin. J. Biol. Chem. 281: 21332-21344.
Cohen, L., Y. Moran, A. Sharon, D. Segal, D. Gordon, and M. Gurevitz. (2009). Drosomycin, an innate immunity peptide of Drosophila melanogaster, interacts with the fly voltage-gated sodium channel. J. Biol. Chem. 284: 23558-23563.
del Río-Portilla, F., E. Hernández-Marín, G. Pimienta, F.V. Coronas, F.Z. Zamudio, R.C. Rodríguez de la Vega, E. Wanke, and L.D. Possani. (2004). NMR solution structure of Cn12, a novel peptide from the Mexican scorpion Centruroides noxius with a typical β-toxin sequence but with α-like physiological activity. Eur J Biochem 271: 2504-2516.
Fontecilla-Camps, J.C., Habersetzer-Rochat, C., and Rochat, H. (1988). Orthorhombic crystals and three-dimensional structure of the potent toxin II from the scorpion Androctonus australis Hector. Proc. Natl. Acad. Sci. USA 85: 7443-7447.
Guan, R.J., Xiang, Y., He, X.L., Wang, C.G., Wang, M., Zhang, Y., Sundberg, E.J., and Wang, D.C. (2004). Structural mechanism governing cis and trans isomeric states and an intramolecular switch for cis/trans isomerization of a non-proline peptide bond observed in crystal structures of scorpion toxins. J. Mol. Biol. 341: 1189-1204.
Ma, Z., J. Kong, D. Gordon, M. Gurevitz, and R.G. Kallen. (2013). Direct Evidence that Scorpion α-Toxins (Site-3) Modulate Sodium Channel Inactivation by Hindrance of Voltage-Sensor Movements. PLoS One 8: e77758.
Mantegazza, M. and S. Cestèle. (2005). Beta-scorpion toxin effects suggest electrostatic interactions in domain II of voltage-dependent sodium channels. J. Physiol. 568: 13-30.
Possani, L.D., Becerril, B., Delepierre, M., and Tytgat, J. (1999). Scorpion toxins specific for Na+-channels. Eur. J. Biochem. 264: 287-300.
Rowe, A.H., Y. Xiao, J. Scales, K.D. Linse, M.P. Rowe, T.R. Cummins, and H.H. Zakon. (2011). Isolation and characterization of CvIV4: a pain inducing α-scorpion toxin. PLoS One 6: e23520.
Tian, C., Y. Yuan, and S. Zhu. (2008). Positively selected sites of scorpion depressant toxins: possible roles in toxin functional divergence. Toxicon 51(4): 555-562.
Zhu, S., B. Gao, M. Deng, Y. Yuan, L. Luo, S. Peigneur, Y. Xiao, S. Liang, and J. Tytgat. (2010). Drosotoxin, a selective inhibitor of tetrodotoxin-resistant sodium channels. Biochem Pharmacol 80: 1296-1302.
Zuo, X.P. and Ji, Y.H. (2004). Molecular mechanism of scorpion neurotoxins acting on sodium channels: insight into their diverse selectivity. Mol. Neurobiol. 30: 265-278.